betaxanthin biosynthesis

Organisms with evidence: Glycyrrhiza echinata, Caryophyllaceae
Source: PlantCyc 17.0

Identifier: PWY-5426
Pathway class: Betalaine Alkaloid Biosynthesis
Part of: superpathway of betalain biosynthesis
Linked pathways: L-dopa -> betalamic acid biosynthesis
References: PMID 12620337, 16212790, 10198080, 15231409, 7929401, 12242361

Summary:
General background: Betaxanthins represent a subclass of betalains, the nitrogen-containing compounds that replace the anthocyanins in the order of Caryophyllales and some higher fungi [PMID 12620337] [PMID 16212790]. These pigments are biosynthesized by the condensation of betalamic acid (betalamic acid biosynthesis) and amino acids/amines forming a Schiff-base that causes the yellow to orange colors (λ max 470-486 nm). About the pathway: It has been demonstrated that the conjugation of a broad variety of amino acids (see betaxanthin biosynthesis (via dopaxanthin)) and amino acid derivatives (e.g. 3-methoxytyramine - this pathway) with betalamic acid results in the corresponding betaxanthins. This condensation is the decisive step in the biosynthesis of betaxanthins and has been established as a non-enzymatic reaction [PMID 10198080]. The only exception of this general reaction pattern is the formation of vulgaxanthin II, the condensation product of glutamate and betalamic acid. Despite the feeding of glutamate vulgaxanthin II is only produced in traces, instead the biosynthesis of vulgaxanthin I (glutamine as amino acid moiety) is favored. This finding has been explained with the high metabolism of glutamate in other pathways and the suitability of the amino acid as reaction partner, which however does not contradict the spontaneous condensation itself [PMID 15231409]. The first enzymatic step in the pathway is the decarboxylation of aromatic amino acids such as tyrosine or DOPA to form the corresponding amines tyramine and dopamine, respectively. An enzyme, dopa decarboxylase (TYDC), capable of catalyzing this reaction has been isolated from Papaver somniferum [PMID 7929401] [PMID 12242361] and its molecular function has been confirmed by heterologous expression in E. coli. But, no comparable enzyme has been characterized within the Caryophyllaceae to date.. The catechol methyltransferase forming 3-methoxytyramine has not yet been identified in plants and the crucial step finalizing the formation of the individual betaxanthin occurs spontaneously as described above.

Reaction steps:
1. H+ + L-dopa => dopamine + CO2 (EC 4.1.1.28; RXN66-221)
   enzyme: dopa decarboxylase [Papaver somniferum], encoded by TYDC2; evidence: PMID 7929401, 7766394, 12242361. Note: The cDNA encoding a tyrosine/dopa decarboxylase (TYDC2) has been identified in Papaver somniferum and partially characterized. TYDC2 represents a member of two isoform gene subclasses (compare TYDC1) that differ in more than 25% of the amino acid sequence but express a very similar catalytic activity. The molecular function of dopa decarboxylase has been confirmed by recombinant expression of the enzyme in E. coli. Although the dopa decarboxylase is involved in the restricted biosynthesis of isoquinoline alkaloids for certain plant families (see also secologanin and strictosidine biosynthesis) TYDC activities are widely found across the plant kingdom (Facchini et al. 1995 - 7766394). The TYDC2 gene was mostly expressed in stems of Papaver somniferum in contrast to TYDC1 being expressed in roots. TYDC2 accepted both tyrosine and dopa and converted them with equal efficiency to tyramine and dopamine, respectively. However, TYDC2 showed a somewhat lower specific activity than TYDC1 resulting in a lower accumulation of both products when expressed in bacterial cultures.
   enzyme: dopa decarboxylase [Papaver somniferum], encoded by TYDC1. Note: Tyrosine/dopa decarboxylase (TYDC) is encoded by a family of 10-15 genes in Opium poppy. Although the genes are differentially expressed in tissue and temporal manners, the catalytic activities of the different isoforms are similar. TYDC1, TYDC2 and TYDC5 expressed in E.coli have specific enzymatic activities towards dopa and tyrosine, whereas tryptophan and phenylalanine are not accepted. In poppy plants, the highest transcripts level and enzyme activities are in mature roots.
2. S-adenosyl-L-methionine + dopamine => H+ + S-adenosyl-L-homocysteine + 3-methoxytyramine (EC 2.1.1.6; RXN6666-7)
   no enzyme is linked to this step in the database
3. 3-methoxytyramine + betalamate => H+ + betaxanthin + H2O (RXN-8567; spontaneous)

Genes (2): TYDC2, TYDC1
